transcription initiation factor TFIIA small subunit
KEGG ortholog K03123
Symbol: TFIIA2, GTF2A2, TOA2

[Pathways]
  Basal transcription factors (map03022)
  Viral carcinogenesis (map05203)

[Functional classification]
  KEGG Orthology (KO) > Brite Hierarchies > Protein families: genetic information processing > Transcription machinery
  Transcription machinery > Eukaryotic type > RNA polymerase II system > Basal transcription factors > TFIIA

[Genes in model organisms]
  Homo sapiens (human): GTF2A2
  Mus musculus (house mouse): Gtf2a2
  Drosophila melanogaster (fruit fly): Dmel_CG11639, TfIIA-S
  Caenorhabditis elegans (nematode): B0336.13, gtf-2A2
  Saccharomyces cerevisiae (budding yeast): TOA2
  Arabidopsis thaliana (thale cress): AT4G24440
  Rattus norvegicus (rat): Gtf2a2
  Danio rerio (zebrafish): gtf2a2
  Schizosaccharomyces pombe (fission yeast): toa2
  Oryza sativa japonica (Japanese rice): 4323838, TFIIAy

[Cross-references]
  GO: 0016251

[References]
  Mitsiou DJ and Stunnenberg HG. TAC, a TBP-sans-TAFs complex containing the unprocessed TFIIAalphabeta precursor and the TFIIAgamma subunit. Mol Cell 6:527-37 (2000) doi:10.1016/S1097-2765(00)00052-6
